DTTP biosynthesis in Bacillus licheniformis (strain ATCC 14580 / DSM 13 / JCM 2505 / CCUG 7422 / NBRC 12200 / NCIMB 9375 / NCTC 10341 / NRRL NRS-1264 / Gibson 46)

Class: Pyrimidine metabolism

Member: Thymidylate synthase, gene thyA (BLi02029), UniProt Q65J44, EC 2.1.1.45
  dUMP + (6R)-5,10-methylene-5,6,7,8-tetrahydrofolate = 7,8-dihydrofolate + dTMP [RHEA:12104]
  Location: Cytoplasm
  Evidence for the pathway: by sequence model
